HDMs demethylate histones

Organism: Homo sapiens
Source: Reactome R-HSA-3214842

Histone lysine demethylases (KDMs) are able to reverse N-methylations of histones and probably other proteins. To date KDMs have been demonstrated to catalyse demethylation of N-epsilon methylated lysine residues. Biochemically there are two distinct groups of N-epsilon methylated lysine demethylases with different catalytic mechanisms, both of which result in methyl group oxidation to produce formaldhyde. KDM1A, formerly known as Lysine Specific Demethylase 1 (LSD1), belongs to the flavin adenine dinucleotide (FAD)-dependent amino oxidase family. The KDM1A reaction mechanism requires a protonatable lysine epsilon-amine group, not available in trimethylated lysines, which consequently are not KDM1 substrates. Other KDMs belong to the Jumonji C (JmjC) -domain containing family. These are members of the Cupin superfamily of mononuclear Fe (II)-dependent oxygenases, which are characterised by the presence of a double-stranded beta-helix core fold. They require 2-oxoglutarate (2OG) and molecular oxygen as co-substrates, producing, in addition to formaldehyde, succinate and carbon dioxide. This hydroxylation-based mechanism does not require a protonatable lysine epsilon-amine group and consequently JmjC-containing demethylases are able to demethylate tri-, di- and monomethylated lysines.
The coordinates of post-translational modifications represented and described here follow UniProt standard practice whereby coordinates refer to the translated protein before any further processing. Histone literature typically refers to coordinates of the protein after the initiating methionine has been removed. Therefore the coordinates of post-translated residues in the Reactome database and described here are frequently +1 when compared with the literature.
In general, methylation at histone H3 lysine-5 (H3K4) and lysine-37 (H3K36), including di- and trimethylation at these sites, has been linked to actively transcribed genes (reviewed in Martin & Zhang 2005). In contrast, lysine-10 (H3K9) promoter methylation is considered a repressive mark for euchromatic genes and is also one of the landmark modifications associated with heterochromatin (Peters et al. 2002).
The first reported JmjC-containing demethylases were KDM2A/B (JHDM1A/B, FBXL11/10). These catalyse demethylation of histone H3 lysine-37 when mono- or di-methylated (H3K36Me1/2) (Tsukada et al. 2006). They were found to contain a JmjC catalytic domain, previously implicated in chromatin-dependent functions (Clissold & Ponting 2001). Subsequently, many other JmjC enzymes have been identified and discovered to have lysine demethylase activities with distinct methylation site and state specificities.
KDM3A/B (JHDM2A/B) are specific for mono or di-methylated lysine-10 on histone H3 (H3K9Me1/2) (Yamane et al. 2006, Kim et al. 2012). KDM4A-C (JMJD2A-C/JHDM3A-C) catalyse demethylation of di- or tri-methylated histone H3 at lysine-10 (H3K9Me2/3) (Cloos et al. 2006, Fodor et al. 2006), with a strong preference for Me3 (Whetstine et al. 2007). KDM4D (JMJD2D) also catalyses demethylation of H3K9Me2/3 (Whetstine et al. 2007). KDM4A-C (JHDM3A-C) can also catalyse demethylation of lysine-37 of histone H3 (H3K36Me2/3) (Klose et al. 2006). KDM5A-D (JARID1A-D) catalyses demethylation of di- or tri-methylated lysine-5 of histone H3 (H3K4Me2/3) (Christensen et al. 2007, Klose et al. 2007, Lee et al. 2007, Secombe et al. 2007, Seward et al. 2007, Iwase et al. 2007). KDM6A and KDM6B (UTX/JMJD3) catalyse demethylation of di- or tri-methylated lysine-28 of histone H3 (H3K27Me2/3) (Agger et al. 2007, Cho et al. 2007, De Santra et al. 2007, Lan et al. 2007, Lee et al. 2007).
KDM7A (KIAA1718/JHDM1D) catalyses demethylation of mono- or di-methylated lysine-10 of histone H3 (H3K9Me1/2) and mono- and di-methylated lysine-28 of histone H3 (H3K27Me1/2) (Horton et al. 2010, Huang et al. 2010). PHF8 (JHDM1E) catalyses demethylation of mono- or di-methylated lysine-10 of histone H3 (H3K9Me1/2) and mono-methylated lysine-21 of histone H4 (H4K20Me1) (Loenarz et al. 2010, Horton et al. 2010, Feng et al. 2010, Kleine-Kohlbrecher et al. 2010, Fortschegger et al. 2010, Qi et al. 2010, Liu et al. 2010). PHF2 (JHDM1E) catalyses demethylation of mono- or di-methylated lysine-10 of histone H3 (H3K9Me1/2) (Wen et al, 2010, Baba et al. 2011). JMJD6 was initially characterized as an arginine demethylase that catalyses demethylation of mono or di methylated arginine 3 of histone H3 (H3R2Me1/2) and arginine 4 of histone H4 (H4R3Me1/2) (Chang et al. 2007) although it was subsequently also characterized as a lysine hydroxylase (Webby et al. 2009).
N.B. The coordinates of post-translational modifications represented and described here follow UniProt standard practice whereby coordinates refer to the translated protein before any further processing. Histone literature typically refers to coordinates of the protein after the initiating methionine has been removed. Therefore the coordinates of post-translated residues in the Reactome database and described here are frequently +1 when compared with the literature.
References, PMID: 16261189, 17761849, 17310255, 17351631, 19574390, 17713478, 17851529, 11740497, 17947579, 17311883, 11165500, 16738407, 16362057, 16732292, 16603238, 17320161, 17825402, 17500065, 23142576, 16732293, 22615488, 17320163, 17320160, 16603237

Parent pathway: Chromatin modifying enzymes

Steps (the source gives no order; links and order are inferred where one step's product is used by another):

Reaction 1: KDM4A, KDM4B, KDM4C, KDM4D, MINA demethylate Me3K10-histone H3
Inputs: 2OG + Me3K10-histone H3 + O2
Outputs: CO2 + Me2K10-histone H3 + CH2O + SUCCA
Compartment: nucleoplasm
Enzyme or catalyst: KDM4A, KDM4B, KDM4C, KDM4D, MINA, histone demethylase activity
All characterized lysine demethylases other than KDM1A belong to the jumonjiC domain (JmjC) containing family.The JmjC KDMs are members of the Cupin superfamily of mononuclear Fe (II) dependent oxygenases, which are characterized by the presence of a double-stranded beta-helix core fold. The JmjC KDMs require 2 oxoglutarate (2 OG) and molecular oxygen as co substrates, producing, along with formaldehyde, succinate and carbon dioxide. This hydroxylation based mechanism does not require a protonatable lysine e amine group and consequently JmjC containing demethylases are able to demethylate tri , di and monomethylated lysines.
KDM4A-D (JMJD2A-D/JHDM3A-D) catalyse the demethylation of di- or tri-methylated histone H3 at lysine-10 (H3K9Me2/3) (Cloos et al. 2006, Fodor et al. 2006, Whetstine et al. 2007), with a strong preference for Me3 (Whetstine et al. 2007). MINA, a bifunctional histone lysine demethylase and ribosomal histidine hydroxylase, demethylates trimethylated lysine-10 of histone H3 (Lu et al. 2009).
KDM4A (JHDM3A) can also demethylate lysine-37 of histone H3 (H3K36Me2/3) (Klose et al. 2006).
Where:
  2OG = 2-oxoglutarate(2-)
  Me3K10-histone H3 = any of Me3K10-HIST1H3A (H3C1), Me3K10-HIST2H3A (H3C15)
  Me3K10-HIST1H3A (H3C1): with N6,N6,N6-trimethyl-L-lysine at 10
  Me3K10-HIST2H3A (H3C15): with N6,N6,N6-trimethyl-L-lysine at 10
  Me2K10-histone H3 = any of Me2K10-HIST1H3A (H3C1), Me2K10-HIST2H3A (H3C15)
  Me2K10-HIST1H3A (H3C1): with N6,N6-dimethyl-L-lysine at 10
  Me2K10-HIST2H3A (H3C15): with N6,N6-dimethyl-L-lysine at 10
  CH2O = formaldehyde
  SUCCA = succinate(2-)
  KDM4A, KDM4B, KDM4C, KDM4D, MINA = any of KDM4A, KDM4B, KDM4C, KDM4D, RIOX2
References, PMID: 16738407, 16732292, 16603238, 19502796, 16732293
Next: step 2, step 3

Reaction 2: KDM3A, KDM3B, KDM7A, PHF2:ARID5B, PHF8 demethylate Me2K10-histone H3
Inputs: 2OG + Me2K10-histone H3 + O2
Outputs: MeK10-replicative histone H3 + CO2 + CH2O + SUCCA
Compartment: nucleoplasm
Enzyme or catalyst: KDM3A,KDM3B,KDM7A,PHF2:ARID5B,PHF8, histone demethylase activity
All characterized lysine demethylases other than KDM1A belong to the jumonjiC domain (JmjC) containing family.The JmjC KDMs are members of the Cupin superfamily of mononuclear Fe (II) dependent oxygenases, which are characterized by the presence of a double-stranded beta-helix core fold. The JmjC KDMs require 2 oxoglutarate (2 OG) and molecular oxygen as co substrates, producing, along with formaldehyde, succinate and carbon dioxide. This hydroxylation based mechanism does not require a protonatable lysine epsilon-amine group and consequently JmjC containing demethylases are able to catalyse demethylateion of tri , di and monomethylated lysines.
KDM3A (JHDM2A), KDM3B (JHDM2B), KDM7A (JHDM1D), PHF8 (JHDM1E) and PHF2 when complexed with ARID5B (Wen et al. 2010, Baba et al. 2011) are specific for mono or di-methylated lysine-10 on histone H3 (H3K9Me1/2) (Yamane et al. 2006, Kim et al. 2012, Horton et al. 2010, Huang et al. 2010, Loenarz et al. 2008, Feng et al. 2010, Fortschegger et al. 2010, Qi et al. 2010).
Where:
  MeK10-replicative histone H3 = any of MeK10-HIST1H3A (H3C1), MeK-HIST2H3A (H3C15)
  MeK10-HIST1H3A (H3C1): with N6-methyl-L-lysine at 10
  MeK-HIST2H3A (H3C15): with N6-methyl-L-lysine at 10
  KDM3A,KDM3B,KDM7A,PHF2:ARID5B,PHF8 = any of KDM3A, KDM3B, KDM7A, PHF8, PHF2:ARID5B
  PHF2:ARID5B = complex of ARID5B, PHF2
References, PMID: 20023638, 19843542, 20421419, 20622853, 20346720, 20208542, 21532585, 20622854, 20084082, 22615488, 16603237, 20129925
Next: step 4

Reaction 3: KDM4A, KDM4B, KDM4C, KDM4D demethylate Me2K10-histone H3
Inputs: 2OG + Me2K10-histone H3 + O2
Outputs: MeK10-replicative histone H3 + CO2 + CH2O + SUCCA
Compartment: nucleoplasm
Enzyme or catalyst: KDM4A, KDM4B, KDM4C, KDM4D, MINA, histone demethylase activity
All characterized lysine demethylases other than KDM1A belong to the jumonjiC domain (JmjC) containing family.The JmjC KDMs are members of the Cupin superfamily of mononuclear Fe (II) dependent oxygenases, which are characterized by the presence of a double-stranded beta-helix core fold. The JmjC KDMs require 2 oxoglutarate (2 OG) and molecular oxygen as co substrates, producing, along with formaldehyde, succinate and carbon dioxide. This hydroxylation based mechanism does not require a protonatable lysine e amine group and consequently JmjC containing demethylases are able to demethylate tri , di and monomethylated lysines.
KDM4A-D (JMJD2A-D/JHDM3A-D) catalyse the demethylation of di- or tri-methylated histone H3 at lysine-10 (H3K9Me2/3) (Cloos et al. 2006, Fodor et al. 2006, Whetstine et al. 2007), with a strong preference for Me3 (Whetstine et al. 2007). MINA, a bifunctional histone lysine demethylase and ribosomal histidine hydroxylase, demethylates trimethylated lysine-10 of histone H3 (Lu et al. 2009).
KDM4A (JHDM3A) can also demethylate lysine-37 of histone H3 (H3K36Me2/3) (Klose et al. 2006).
References, PMID: 16738407, 16732292, 16603238, 19502796, 16732293
Next: step 4

Reaction 4: KDM3A, KDM3B, KDM7A, PHF2:ARID5B, PHF8 demethylate MeK10-histone H3
Inputs: MeK10-replicative histone H3 + 2OG + O2
Outputs: CO2 + Replicative histone H3 + CH2O + SUCCA
Compartment: nucleoplasm
Enzyme or catalyst: KDM3A,KDM3B,KDM7A,PHF2:ARID5B,PHF8, histone demethylase activity
All characterized lysine demethylases other than KDM1A belong to the jumonjiC domain (JmjC) containing family.The JmjC KDMs are members of the Cupin superfamily of mononuclear Fe (II) dependent oxygenases, which are characterized by the presence of a double-stranded beta-helix core fold. The JmjC KDMs require 2 oxoglutarate (2 OG) and molecular oxygen as co substrates, producing, along with formaldehyde, succinate and carbon dioxide. This hydroxylation based mechanism does not require a protonatable lysine epsilon-amine group and consequently JmjC containing demethylases are able to catalyse demethylateion of tri , di and monomethylated lysines.
KDM3A (JHDM2A), KDM3B (JHDM2B), KDM7A (JHDM1D), PHF8 (JHDM1E) and PHF2 when complexed with ARID5B (Wen et al. 2010, Baba et al. 2011) are specific for mono or di-methylated lysine-10 on histone H3 (H3K9Me1/2) (Yamane et al. 2006, Kim et al. 2012, Horton et al. 2010, Huang et al. 2010, Loenarz et al. 2008, Feng et al. 2010, Fortschegger et al. 2010, Qi et al. 2010).
Where:
  Replicative histone H3 = any of HIST1H3A (H3C1), HIST2H3A (H3C15)
References, PMID: 20023638, 19843542, 20421419, 20622853, 20346720, 20208542, 21532585, 20622854, 20084082, 22615488, 16603237, 20129925

Reaction 5: KDM5A-D demethylate Me3K5-histone H3
Inputs: 2OG + Me3K5-histone H3 + O2
Outputs: CO2 + CH2O + Me2K5-histone H3 + SUCCA
Compartment: nucleoplasm
Enzyme or catalyst: KDM5A-D, histone demethylase activity
All characterized lysine demethylases other than KDM1A belong to the jumonjiC domain (JmjC) containing family.The JmjC KDMs are members of the Cupin superfamily of mononuclear Fe (II) dependent oxygenases, which are characterized by the presence of a double-stranded beta-helix core fold. The JmjC KDMs require 2 oxoglutarate (2 OG) and molecular oxygen as co substrates, producing, along with formaldehyde, succinate and carbon dioxide. This hydroxylation based mechanism does not require a protonatable lysine epsilon-amine group and consequently JmjC containing demethylases are able to demethylate tri , di and monomethylated lysines.
KDM5A-D (JARID1A-D) catalyse the demethylation of di- or tri-methylated lysine-5 of histone H3 (H3K4Me2/3) (Christensen et al. 2007, Klose et al. 2007, Lee et al. 2007, Secombe et al. 2007, Seward et al. 2007, Iwase et al. 2007).
Where:
  Me3K5-histone H3 = any of Me3K5-HIST2H3A (H3C15), Me3K5-HIST1H3A (H3C1)
  Me3K5-HIST2H3A (H3C15): with N6,N6,N6-trimethyl-L-lysine at 5
  Me3K5-HIST1H3A (H3C1): with N6,N6,N6-trimethyl-L-lysine at 5
  Me2K5-histone H3 = any of Me2K5-HIST1H3A (H3C1), Me2K5-HIST2H3A (H3C15)
  Me2K5-HIST1H3A (H3C1): with N6,N6-dimethyl-L-lysine at 5
  Me2K5-HIST2H3A (H3C15): with N6,N6-dimethyl-L-lysine at 5
  KDM5A-D = any of KDM5A, KDM5B, KDM5C, KDM5D
References, PMID: 17320161, 17310255, 17351631, 17320163, 17320160, 17311883
Next: step 6, step 7

Reaction 6: KDM5A-D demethylate Me2K5-histone H3
Inputs: 2OG + Me2K5-histone H3 + O2
Outputs: CO2 + CH2O + SUCCA + MeK5-histone H3
Compartment: nucleoplasm
Enzyme or catalyst: KDM5A-D, histone demethylase activity
All characterized lysine demethylases other than KDM1A belong to the jumonjiC domain (JmjC) containing family.The JmjC KDMs are members of the Cupin superfamily of mononuclear Fe (II) dependent oxygenases, which are characterized by the presence of a double-stranded beta-helix core fold. The JmjC KDMs require 2 oxoglutarate (2 OG) and molecular oxygen as co substrates, producing, along with formaldehyde, succinate and carbon dioxide. This hydroxylation based mechanism does not require a protonatable lysine epsilon-amine group and consequently JmjC containing demethylases are able to demethylate tri , di and monomethylated lysines.
KDM5A-D (JARID1A-D) catalyse the demethylation of di- or tri-methylated lysine-5 of histone H3 (H3K4Me2/3) (Christensen et al. 2007, Klose et al. 2007, Lee et al. 2007, Secombe et al. 2007, Seward et al. 2007, Iwase et al. 2007).
Where:
  MeK5-histone H3 = any of Me1K5-H3C1, Me1K5-HIST2H3A (H3C15)
  Me1K5-H3C1: with N6-methyl-L-lysine at 5
  Me1K5-HIST2H3A (H3C15): with N6-methyl-L-lysine at 5
References, PMID: 17320161, 17310255, 17351631, 17320163, 17320160, 17311883
Next: step 8

Reaction 7: KDM1A, KDM1B demethylate Me2K5-histone H3
Inputs: Me2K5-histone H3
Outputs: CH2O + MeK5-histone H3
Compartment: nucleoplasm
Enzyme or catalyst: KDM1A,KDM1B, histone demethylase activity
Histone demethylases (HDMs) belong to two groups with distinct catalytic mechanisms. KDM1A and KDM1B (formerly known as Lysine Specific Demethylases 1 and 2), belong to the flavin adenine dinucleotide (FAD)-dependent amino oxidase family, releasing formaldehyde. The reaction mechanism requires a protonatable lysine epsilon-amino group, not available in trimethylated lysines (Shi et al. 2004). KDM1A and subsequently KDM1B were shown to catalyse demethylation of monomethyl and dimethyl, but not trimethyl, histone H3 at lysine 5 (H3K4) in vitro (Shi et al. 2004, Ciccone et al. 2009).
Subsequently KDM1A was found to be much more proficient at catalysing demethylation of H3K4 when part of a multiprotein complex (Lee et al. 2005) and shown to catalyse demethylation of histone H3 at lysine 10 (H3K9) in vivo when associated with the androgen receptor (Metzger et al. 2007), suggesting that its substrate specificity is modulated by interacting proteins. KDM1A is a subunit of several complexes, including CtBP, Co-REST, NRD and BRAF35 (Lan et al. 2008). It is also able to catalyse demethylation of a number of non-histone proteins (Nicholson & Chen 2009).
Where:
  KDM1A,KDM1B = any of KDM1A, KDM1B
References, PMID: 17851108, 16079794, 16362057, 19395867, 19727073, 16079795, 15620353, 18440794
Next: step 8

Reaction 8: KDM1A, KDM1B demethylate MeK5-histone H3
Inputs: MeK5-histone H3
Outputs: Replicative histone H3 + CH2O
Compartment: nucleoplasm
Enzyme or catalyst: KDM1A,KDM1B, histone demethylase activity
Histone demethylases (HDMs) belong to two groups with distinct catalytic mechanisms. KDM1A and KDM1B (formerly known as Lysine Specific Demethylases 1 and 2), belong to the flavin adenine dinucleotide (FAD)-dependent amino oxidase family, releasing formaldehyde. The reaction mechanism requires a protonatable lysine epsilon-amino group, not available in trimethylated lysines (Shi et al. 2004). KDM1A and subsequently KDM1B were shown to catalyse demethylation of monomethyl and dimethyl, but not trimethyl, histone H3 at lysine 5 (H3K4) in vitro (Shi et al. 2004, Ciccone et al. 2009).
Subsequently KDM1A was found to be much more proficient at catalysing demethylation of H3K4 when part of a multiprotein complex (Lee et al. 2005) and shown to catalyse demethylation of histone H3 at lysine 10 (H3K9) in vivo when associated with the androgen receptor (Metzger et al. 2007), suggesting that its substrate specificity is modulated by interacting proteins. KDM1A is a subunit of several complexes, including CtBP, Co-REST, NRD and BRAF35 (Lan et al. 2008). It is also able to catalyse demethylation of a number of non-histone proteins (Nicholson & Chen 2009).
References, PMID: 17851108, 16079794, 16362057, 19395867, 19727073, 16079795, 15620353, 18440794

Reaction 9: KDM2A, KDM2B, KDM4A demethylate Me2K37-histone H3
Inputs: 2OG + Me2K37-histone H3 + O2
Outputs: MeK37-histone H3 + CO2 + CH2O + SUCCA
Compartment: nucleoplasm
Enzyme or catalyst: KDM2A, KDM2B, KDM4A, histone demethylase activity
All characterised lysine demethylases other than KDM1A belong to the jumonji C-domain (JmjC) containing family, members of the Cupin superfamily of mononuclear Fe (II)-dependent oxygenases. They require 2-oxoglutarate (2-OG) and molecular oxygen as co-substrates, producing succinate and carbon dioxide. This hydroxylation-based mechanism does not require a protonatable lysine epsilon-amine group and consequently JmjC-containing demethylases are able to demethylate tri-, di- and monomethylated lysines.
The first reported JmjC-containing demethylases were KDM2A and KDM2B (JHDM1A/B, FBXL11/10). These demethylate lysine-37 of histone H3 when mono- or di-methylated (H3K36Me1/2) (Tsukada et al. 2006). KDM4A (JHDM3A) can demethylate mono-, di and trimethylated lysine-37 of histone H3 (Klose et al. 2006).
KDM8 was initially thought to demethylate dimethylated lysine-37 of histone H3 (Hsia et al. 2010) but later work indicates that, consistent with its closer structural similarity to JmjC hydroxylases, the enzyme lacks histone demethylase activity and rather hydroxylates arginine residues of proteins RPS6 and RCCD1 (Wilkins et al. 2018).
Where:
  Me2K37-histone H3 = any of Me2K37-HIST1H3A (H3C1), Me2K37-HIST2H3A (H3C15)
  Me2K37-HIST1H3A (H3C1): with N6,N6-dimethyl-L-lysine at 37
  Me2K37-HIST2H3A (H3C15): with N6,N6-dimethyl-L-lysine at 37
  MeK37-histone H3 = any of Histone H3a (H3C1) {N6-methyl-L-lysine at 37}, MeK37-HIST2H3A (H3C15)
  MeK37-HIST2H3A (H3C15): with N6-methyl-L-lysine at 37
  KDM2A, KDM2B, KDM4A = any of KDM2A, KDM2B, KDM4A
References, PMID: 20457893, 16362057, 16732292, 29563586
Next: step 10

Reaction 10: KDM2A, KDM2B, KDM4A demethylate MeK37-histone H3
Inputs: 2OG + MeK37-histone H3 + O2
Outputs: CO2 + Replicative histone H3 + CH2O + SUCCA
Compartment: nucleoplasm
Enzyme or catalyst: KDM2A, KDM2B, KDM4A, histone demethylase activity
All characterised lysine demethylases other than KDM1A belong to the jumonji C-domain (JmjC) containing family, members of the Cupin superfamily of mononuclear Fe (II)-dependent oxygenases. They require 2-oxoglutarate (2-OG) and molecular oxygen as co-substrates, producing succinate and carbon dioxide. This hydroxylation-based mechanism does not require a protonatable lysine epsilon-amine group and consequently JmjC-containing demethylases are able to demethylate tri-, di- and monomethylated lyines.
The first reported JmjC-containing demethylases were KDM2A and KDM2B (JHDM1A/B, FBXL11/10). These demethylate lysine-37 of histone H3 when mono- or di-methylated (H3K36Me1/2) (Tsukada et al. 2006). KDM4A (JHDM3A) can demethylate mono-, di and trimethylated lysine-37 of histone H3 (Klose et al. 2006).
References, PMID: 16362057, 16732292

Reaction 11: JMJD6 demethylates Me2R3-histone H3
Inputs: 2OG + Me2R3-histone H3 + O2
Outputs: 2 MeR3-histone H3 + CO2 + CH2O + SUCCA
Compartment: nucleoplasm
Enzyme or catalyst: JMJD6, histone demethylase activity
JMJD6 catalyses demethylation of mono- or di-methylated arginine-3 of histone H3 (H3R2Me1/2) and arginine-4 of histone H4 (H4R3Me1/2) (Chang et al. 2007). Non-histone substrates of JMJD6 arginine demethylation have also been reported (Poulard et al. 2014, Lawrence et al. 2014). Subsequent to its characterization as an arginine demethylase, JMJD6 was reported to be a lysine hydroxylase (Webby et al 2009).
Where:
  Me2R3-histone H3 = any of Histone H3a (H3C1) {asymmetric dimethyl-L-arginine at 3}, Histone H3.2 (H3C15) {asymmetric dimethyl-L-arginine at 3}, Histone H3a (H3C1) {symmetric dimethyl-L-arginine at 3}, Histone H3.2 (H3C15) {symmetric dimethyl-L-arginine at 3}
  MeR3-histone H3 = any of Histone H3a (H3C1) {omega-N-methyl-L-arginine at 3}, MeR3-HIST2H3A (H3C15)
  MeR3-HIST2H3A (H3C15): with omega-N-methyl-L-arginine at 3
References, PMID: 24606677, 19574390, 17947579, 24498420
Next: step 12

Reaction 12: JMJD6 demethylates MeR3-histone H3
Inputs: 2OG + MeR3-histone H3 + O2
Outputs: CO2 + Replicative histone H3 + CH2O + SUCCA
Compartment: nucleoplasm
Enzyme or catalyst: JMJD6, histone demethylase activity
JMJD6 catalyses demethylation of mono- or di-methylated arginine-3 of histone H3 (H3R2Me1/2) and arginine-4 of histone H4 (H4R3Me1/2) (Chang et al. 2007). Non-histone substrates of JMJD6 arginine demethylation have also been reported (Poulard et al. 2014, Lawrence et al. 2014). Subsequent to its characterization as an arginine demethylase, JMJD6 was reported to be a lysine hydroxylase (Webby et al 2009).
References, PMID: 24606677, 19574390, 17947579, 24498420

Reaction 13: JMJD6 demethylates Me2sR4-HIST1H4
Inputs: HIST1H4A (H4C1) {symmetric dimethyl-L-arginine at 4} + 2OG + O2
Outputs: MeR4-HIST1H4 (H4C1) + CO2 + CH2O + SUCCA
Compartment: nucleoplasm
Enzyme or catalyst: JMJD6, histone demethylase activity
JMJD6 catalyses demethylation of mono- or di-methylated arginine-3 of histone H3 (H3R2Me1/2) and arginine-4 of histone H4 (H4R3Me1/2) (Chang et al. 2007). Non-histone substrates of JMJD6 arginine demethylation have also been reported (Poulard et al. 2014, Lawrence et al. 2014). Subsequent to its characterization as an arginine demethylase, JMJD6 was reported to be a lysine hydroxylase (Webby et al 2009).
Where:
  MeR4-HIST1H4 (H4C1): with omega-N-methyl-L-arginine at 4
References, PMID: 24606677, 19574390, 17947579, 24498420
Next: step 14

Reaction 14: JMJD6 demethylates MeR4-HIST1H4
Inputs: 2OG + MeR4-HIST1H4 (H4C1) + O2
Outputs: HIST1H4 (H4C1) + CO2 + CH2O + SUCCA
Compartment: nucleoplasm
Enzyme or catalyst: JMJD6, histone demethylase activity
JMJD6 catalyses demethylation of mono- or di-methylated arginine-3 of histone H3 (H3R2Me1/2) and arginine-4 of histone H4 (H4R3Me1/2) (Chang et al. 2007). Non-histone substrates of JMJD6 arginine demethylation have also been reported (Poulard et al. 2014, Lawrence et al. 2014). Subsequent to its characterization as an arginine demethylase, JMJD6 was reported to be a lysine hydroxylase (Webby et al 2009).
References, PMID: 24606677, 19574390, 17947579, 24498420

Reaction 15: KDM6A, KDM6B, KDM7A demethylate Me3K28-histone H3
Inputs: 2OG + Me3K28-histone H3 + O2
Outputs: Me2K28-histone H3 + CO2 + CH2O + SUCCA
Compartment: nucleoplasm
Enzyme or catalyst: KDM6A,KDM6B,KDM6C,KDM7A, histone demethylase activity
All characterized lysine demethylases other than KDM1A belong to the jumonjiC domain (JmjC) containing family.The JmjC KDMs are members of the Cupin superfamily of mononuclear Fe (II) dependent oxygenases, which are characterized by the presence of a double-stranded beta-helix core fold. The JmjC KDMs require 2 oxoglutarate (2 OG) and molecular oxygen as co substrates, producing, along with formaldehyde, succinate and carbon dioxide. This hydroxylation based mechanism does not require a protonatable lysine e amine group and consequently JmjC containing demethylases are able to demethylate tri , di and monomethylated lysines.
KDM6A (UTX), KDM6B (JMJD3), KDM6C (UTY) and KDM7A (JHDM1D) catalyse the demethylation of di or tri-methylated lysine-28 of histone H3 (H3K27Me2/3) (Agger et al. 2007, Cho et al. 2007, De Santra et al. 2007, Hong et al. 2007, Lan et al. 2007, Lee et al. 2007, Horton et al. 2010, Huang et al. 2010, Walport et al. 2014).
Where:
  Me3K28-histone H3 = any of H3K27Me3 (H3C1), Me3K28-HIST2H3A (H3C15)
  H3K27Me3 (H3C1): with N6,N6,N6-trimethyl-L-lysine at 28
  Me3K28-HIST2H3A (H3C15): with N6,N6,N6-trimethyl-L-lysine at 28
  Me2K28-histone H3 = any of Me2K28-HIST1H3A (H3C1), Me2K28-HIST2H3A (H3C15)
  Me2K28-HIST1H3A (H3C1): with N6,N6-dimethyl-L-lysine at 28
  Me2K28-HIST2H3A (H3C15): with N6,N6-dimethyl-L-lysine at 28
  KDM6A,KDM6B,KDM6C,KDM7A = any of KDM6A, KDM6B, UTY, KDM7A
References, PMID: 20023638, 17761849, 17825402, 17500065, 24798337, 17713478, 20084082, 17851529
Next: step 16

Reaction 16: KDM6A, KDM6B, KDM7A demethylate Me2K28-histone H3
Inputs: Me2K28-histone H3 + 2OG + O2
Outputs: MeK28-histone H3 + CO2 + CH2O + SUCCA
Compartment: nucleoplasm
Enzyme or catalyst: KDM6A,KDM6B,KDM6C,KDM7A, histone demethylase activity
All characterized lysine demethylases other than KDM1A belong to the jumonjiC domain (JmjC) containing family.The JmjC KDMs are members of the Cupin superfamily of mononuclear Fe (II) dependent oxygenases, which are characterized by the presence of a double-stranded beta-helix core fold. The JmjC KDMs require 2 oxoglutarate (2 OG) and molecular oxygen as co substrates, producing, along with formaldehyde, succinate and carbon dioxide. This hydroxylation based mechanism does not require a protonatable lysine e amine group and consequently JmjC containing demethylases are able to demethylate tri , di and monomethylated lysines.
KDM6A (UTX), KDM6B (JMJD3), KDM6C (UTY) and KDM7A (JHDM1D) catalyse the demethylation of di or tri-methylated lysine-28 of histone H3 (H3K27Me2/3) (Agger et al. 2007, Cho et al. 2007, De Santra et al. 2007, Hong et al. 2007, Lan et al. 2007, Lee et al. 2007, Horton et al. 2010, Huang et al. 2010, Walport et al. 2014).
Where:
  MeK28-histone H3 = any of Histone H3a (H3C1) {N6-methyl-L-lysine at 28}, MeK28-HIST2H3A (H3C15)
  MeK28-HIST2H3A (H3C15): with N6-methyl-L-lysine at 28
References, PMID: 20023638, 17761849, 17825402, 17500065, 24798337, 17713478, 20084082, 17851529

Reaction 17: PHF8 demethylates MeK21-histone H4
Inputs: MeK21-HIST1H4 (H4C1) + 2OG + O2
Outputs: HIST1H4 (H4C1) + CO2 + CH2O + SUCCA
Compartment: nucleoplasm
Enzyme or catalyst: PHF8, histone demethylase activity
PHF8 (JHDM1E) catalyses demethylation of mono-methylated lysine-21 of histone H4 (H4K20Me1) (Qi et al. 2010, Liu et al. 2010).
Where:
  MeK21-HIST1H4 (H4C1): with N6-methyl-L-lysine at 21
References, PMID: 19843542, 20622853, 20622854

Members (26): ARID5B, H3C1, H3C15, H4C1, JMJD6, KDM1A, KDM1B, KDM2A, KDM2B, KDM3A, KDM3B, KDM4A, KDM4B, KDM4C, KDM4D, KDM5A, KDM5B, KDM5C, KDM5D, KDM6A, KDM6B, KDM7A, PHF2, PHF8, RIOX2, UTY